Superpathway of serine and glycine biosynthesis
Organism: Saccharomyces cerevisiae. WikiPathways WP218.
Classified as: serine metabolic pathway; classic metabolic pathway; glycine metabolic pathway

There are several pathways for serine and glycine biosynthesis in S. cerevisiae. When glucose is used as the carbon source, glycine can be synthesized from threonine via threonine aldolase (Gly1p) in the threonine pathway, while serine can be synthesized from the glycolytic intermediate 3-phosphoglycerate in the phosphoglycerate pathway. Expression of the genes involved in the latter pathway decreases upon depletion of glucose. When ethanol or other non-fermentable substrates are used as the carbon source, S. cerevisiae can alternatively synthesize glycine from glyoxylate via alanine glyoxylate aminotransferase (Agx1p). Glycine and serine produced in these pathways can be interconverted to one another via the tetrahydrofolate-dependent serine hydroxymethyltransferases Shm1p and Shm2p. Between these, the cytoplasmic isoform Shm2p serves as the major source of glycine (via serine breakdown) in serine-rich conditions. The mitochondrial isoform Shm1p may also contribute to glycine synthesis, however it preferentially catalyzes serine synthesis from glycine under conditions of serine starvation.

Description from yeastgenome.org.

Interactions:
- 3-phospho-D-glycerate <=> 3-phosphooxypyruvate (also taking part, side not shown in the drawing: NAD+, (NADH, H⁺); catalysed by (SER3, SER33))
- 3-phosphooxypyruvate + L-glutamate => 3-phospho-L-serine + 2-oxoglutarate (catalysed by SER1)
- 3-phospho-L-serine + H₂O => L-serine + phosphate (catalysed by SER2)
- L-serine -> ([Cysteine biosynthesis from homocysteine], [Phospholipid biosynthesis], [Glycine biosynthesis 1])
- [Glyoxylate cycle] -> glyoxylate
- glyoxylate + pyruvate => L-glycine + L-alanine (catalysed by AGX1)
- L-glycine <=> L-serine (also taking part, side not shown in the drawing: a tetrahydrofolate, a 5,10-methylenetetrahydrofolate; catalysed by (SHM1, SHM2))
- [Superpathway of L-threonine biosynthesis] -> L-threonine
- L-threonine => L-glycine + acetaldehyde (catalysed by GLY1)

Genes and proteins (8): SER1, SER3, SHM1, SER2, SHM2, SER33, AGX1, GLY1

Metabolites: L-serine, L-glycine, a 5,10-methylenetetrahydrofolate, NADH, L-glutamate, H₂O, 3-phospho-D-glycerate, NAD+, H⁺, 3-phosphooxypyruvate, 2-oxoglutarate, 3-phospho-L-serine, phosphate, L-alanine, a tetrahydrofolate, glyoxylate, pyruvate, L-threonine, acetaldehyde

Linked pathways: Cysteine biosynthesis from homocysteine; Phospholipid biosynthesis; Glycine biosynthesis 1; Glyoxylate cycle; Superpathway of L-threonine biosynthesis
References:
- superpathway of serine and glycine biosynthesis YeastPathways. URL https://pathway.yeastgenome.org/YEAST/NEW-IMAGE?type=PATHWAY&object=PWY3O-261
- Albers E et al. (2003) Ser3p (Yer081wp) and Ser33p (Yil074cp) are phosphoglycerate dehydrogenases in Saccharomyces cerevisiae. J Biol Chem. PMID 12525494
- Kastanos EK et al. (1997) Role of mitochondrial and cytoplasmic serine hydroxymethyltransferase isozymes in de novo purine synthesis in Saccharomyces cerevisiae. Biochemistry. PMID 9398220
- Monschau N et al. (1997) Identification of Saccharomyces cerevisiae GLY1 as a threonine aldolase: a key enzyme in glycine biosynthesis. FEMS Microbiol Lett. PMID 9163906
- Schlösser T et al. (2004) Alanine : glyoxylate aminotransferase of Saccharomyces cerevisiae-encoding gene AGX1 and metabolic significance. Yeast. PMID 14745783